Curated chemical-gene interactions, Comparative Toxicogenomics Database
Organism: Mus musculus

Interactions in context:
- the compound analog inhibits the reaction [AGT protein results in decreased expression of HMOX1 protein] (PMID 28578904)
- the compound analog inhibits the reaction [AGT protein results in decreased expression of NPHS1 protein] (PMID 28578904)
- the compound analog inhibits the reaction [AGT protein results in decreased expression of PODXL protein] (PMID 28578904)
- the compound analog inhibits the reaction [AGT protein results in decreased expression of WT1 protein] (PMID 28578904)
- the compound analog inhibits the reaction [AGT protein results in increased expression of AKT2 protein] (PMID 28578904)
- the compound analog inhibits the reaction [AGT protein results in increased expression of CCL2 protein] (PMID 28578904)
- the compound analog inhibits the reaction [AGT protein results in increased expression of DES protein] (PMID 28578904)
- the compound analog inhibits the reaction [AGT protein results in increased expression of MMP7 protein] (PMID 28578904)
- the compound analog inhibits the reaction [AGT protein results in increased expression of PTGS2 protein] (PMID 28578904)
- the compound analog inhibits the reaction [AGT protein results in increased expression of RELA protein] (PMID 28578904)
- the compound analog inhibits the reaction [AGT protein results in increased expression of SNAI1 protein] (PMID 28578904)
- the compound analog inhibits the reaction [AGT protein results in increased expression of TWIST1 protein] (PMID 28578904)

Compound: pachymic acid (MeSH C102487)
